EC 2.4.1.274, glucosylceramide beta-1,4-galactosyltransferase (SABIO-RK enzyme)
Other names: UDP-galactose:beta-D-glucosyl-(1<->1)-ceramide beta-1,4-galactosyltransferase; lactosylceramide synthase; uridine diphosphate-galactose:glucosyl ceramide, beta 1-4 galactosyltransferase; UDP-Gal:glucosylceramide beta1->4galactosyltransferase; GalT-2 (misleading)
Class: Transferases > Glycosyltransferases > Hexosyltransferases

Reactions measured:
- UDP-D-galactose + Glucosylceramide <-> UDP + beta-D-Galactosyl-1,4-beta-D-glucosylceramide